Equation: [(1->4)-N-acetyl-beta-D-glucosaminyl](n) + UDP-N-acetyl-alpha-D-glucosamine = [(1->4)-N-acetyl-beta-D-glucosaminyl](n+1) + UDP + H(+)
Left side:
- [(1->4)-N-acetyl-beta-D-glucosaminyl](n): POLYMER:9593; formula H2O(C8H13NO5)n, charge (0)(0)n; polymer of CHEBI:17029
- UDP-N-acetyl-alpha-D-glucosamine [UDP-N-acetyl-α-D-glucosamine(2−)]: CHEBI:57705; formula C17H25N3O17P2, charge -2; SMILES CC(=O)N[C@H]1[C@@H](OP(=O)([O-])OP(=O)([O-])OC[C@H]2O[C@@H](n3ccc(=O)[nH]c3=O)[C@H](O)[C@@H]2O)O[C@H](CO)[C@@H](O)[C@@H]1O
Right side:
- [(1->4)-N-acetyl-beta-D-glucosaminyl](n+1): POLYMER:9595; formula H2O(C8H13NO5)n+1, charge (0)(0)n+1; polymer of CHEBI:17029
- UDP [UDP(3−)]: CHEBI:58223; formula C9H11N2O12P2, charge -3; SMILES O=c1ccn([C@@H]2O[C@H](COP(=O)([O-])OP(=O)([O-])[O-])[C@@H](O)[C@H]2O)c(=O)[nH]1
- H(+) [hydron]: CHEBI:15378; formula H, charge 1; SMILES [H+]
Status: approved, chemically balanced.

Enzymes curated in Swiss-Prot (135 proteins, 43 organisms):
- Aspergillus nidulans (strain FGSC A4 / ATCC 38163 / CBS 112.46 / NRRL 194 / M139) (Emericella nidulans): csmB (C8V173; physiological direction left-to-right; by similarity); csmA (G5EB74; physiological direction left-to-right; curator inference; PMID:10368147); chsC (P30583; physiological direction left-to-right; curator inference; PMID:7765719); chsA (P30584; physiological direction left-to-right; curator inference; PMID:7765508); chsD (P78611; physiological direction left-to-right; experimental; PMID:8810520); chsB (Q00757; physiological direction left-to-right; experimental; PMID:9141670)
- Exophiala dermatitidis (Black yeast-like fungus) (Wangiella dermatitidis): CHS1 (P30600; physiological direction left-to-right; curator inference; PMID:16544168); CHS2 (P30601; physiological direction left-to-right; curator inference; PMID:1731323); CHS3 (P30602; physiological direction left-to-right; experimental; PMID:12146758); CHS5 (Q8TGV2; physiological direction left-to-right; experimental; PMID:18992354, PMID:19431044); CHS4 (Q9Y795; physiological direction left-to-right; experimental; PMID:10569783)
- Exophiala dermatitidis (strain ATCC 34100 / CBS 525.76 / NIH/UT8656) (Black yeast) (Wangiella dermatitidis): CHS2 (H6C2T9; physiological direction left-to-right; curator inference; PMID:11705928); CHS3 (H6C4I7; physiological direction left-to-right; experimental; PMID:12146758); CHS4 (H6C7U6; physiological direction left-to-right; experimental; PMID:10569783); CHS1 (H6CA42; physiological direction left-to-right; curator inference; PMID:16544168); CHS5 (H6CAN5; physiological direction left-to-right; experimental; PMID:18992354, PMID:19431044)
- Mycosarcoma maydis (Corn smut fungus) (Ustilago maydis): CHS5 (O13394; physiological direction left-to-right; curator inference); CHS6 (O13395; physiological direction left-to-right; experimental; PMID:14990260); CHS1 (P30598; physiological direction left-to-right; curator inference); CHS2 (P30599; physiological direction left-to-right; curator inference); CHS7 (Q4P333; physiological direction left-to-right; curator inference); CHS8 (Q4P9K9; physiological direction left-to-right; curator inference; PMID:16314447); CHS3 (Q99126; physiological direction left-to-right; curator inference); CHS4 (Q99127; physiological direction left-to-right; curator inference)
- Phytophthora sojae (strain P6497) (Soybean stem and root rot agent) (Phytophthora megasperma f. sp. glycines): CHS2 (G4YM00; physiological direction left-to-right; curator inference; PMID:31314944); CHS1 (G4Z2L3; physiological direction left-to-right; experimental; PMID:36131020)
- Rhizopus delemar (strain RA 99-880 / ATCC MYA-4621 / FGSC 9543 / NRRL 43880) (Mucormycosis agent) (Rhizopus arrhizus var. delemar): CHS1 (I1BJ58; physiological direction left-to-right; experimental; PMID:27777036)
- Saccharomyces cerevisiae (strain ATCC 204508 / S288c) (Baker's yeast): CHS1 (P08004); CHS2 (P14180); CHS3 (P29465; experimental; PMID:9760183)
- Ajellomyces capsulatus (Darling's disease fungus) (Histoplasma capsulatum): CHS1 (P30576); CHS2 (P30577); CHS3 (P30578)
- Ajellomyces dermatitidis (Blastomyces dermatitidis): CHS1 (P30579); CHS2 (P30580)
- Ampelomyces quisqualis (Powdery mildew agent): CHSA (Q12564)
- Aspergillus fumigatus (Neosartorya fumigata): chsE (P97995; physiological direction left-to-right; curator inference; PMID:9126623)
- Aspergillus fumigatus (strain ATCC MYA-4609 / CBS 101355 / FGSC A1100 / Af293) (Neosartorya fumigata): chsG (P54267); chsD (P78746); chsE (Q4X0H6; physiological direction left-to-right; curator inference; PMID:9126623); csmB (Q4X0H7; physiological direction left-to-right; curator inference; PMID:22964252); chsC (Q92197)
- Aspergillus nidulans (Emericella nidulans): csmA (O13281; physiological direction left-to-right; curator inference; PMID:10368147)
- Aspergillus niger: chs1 (P30581); chs2 (P30582)
- Aspergillus niger (strain ATCC MYA-4892 / CBS 513.88 / FGSC A1513): csmB (A2QC55; physiological direction left-to-right; curator inference; PMID:38468360); csmA (A2QC57; physiological direction left-to-right; curator inference; PMID:38468360); chsF (A2QHC2; physiological direction left-to-right; curator inference; PMID:38468360); chsA (A2QNG6; physiological direction left-to-right; curator inference; PMID:38468360); chsG (A2QRA0; physiological direction left-to-right; curator inference; PMID:38468360); chsD (A2QTJ1; physiological direction left-to-right; curator inference; PMID:38468360); chsB (A2QU15; physiological direction left-to-right; curator inference; PMID:38468360); chsE (A2R0Z5; physiological direction left-to-right; curator inference; PMID:38468360); chsC (A2R2G5; physiological direction left-to-right; curator inference; PMID:38468360)
- Aspergillus oryzae (strain ATCC 42149 / RIB 40) (Yellow koji mold): chsC (Q2U0G5; physiological direction left-to-right; curator inference; PMID:12480906); chsB (Q2U834; physiological direction left-to-right; curator inference; PMID:12480906); chsY (Q2UF71; physiological direction left-to-right; curator inference; PMID:12172967); chsZ (Q2UF72; physiological direction left-to-right; curator inference; PMID:12480906)
- Botrytis cinerea (Noble rot fungus) (Botryotinia fuckeliana): chs1 (P49603)
- Caenorhabditis elegans: chs-2 (G5EBQ8; curator inference; PMID:16098962); chs-1 (G5ECD6; curator inference; PMID:16098962, PMID:20971008)
- Candida albicans (Yeast): CHS1 (P23316); CHS2 (P30572); CHS3 (P30573)
- Colletotrichum graminicola (Maize anthracnose fungus) (Glomerella graminicola): chsA (Q86ZE3; physiological direction left-to-right; curator inference; PMID:12684017)
- Cryptococcus neoformans (strain H99 / ATCC 208821 / CBS 10515 / FGSC 9487) (Cryptococcus neoformans var. grubii serotype A): CHS4 (J9VF17; by similarity); CHS8 (J9VGT6; by similarity); CHS7 (J9VMX7; by sequence model); CHS5 (J9VNT4; by similarity); CHS2 (J9VQ06; by sequence model); CHS6 (J9VWT0; by sequence model); CHS3 (J9VXM5; by similarity); CHS1 (O13356)
- Encephalitozoon cuniculi (strain GB-M1) (Microsporidian parasite): CHS1 (Q8SSI7)
- Exophiala exophialae (Black yeast-like fungus) (Phaeococcomyces exophialae): CHS1 (P30590); CHS2 (P30591)
- Exophiala jeanselmei (Dematiaceous fungus) (Phialophora jeanselmei): CHS1 (P30585); CHS2 (P30586); CHS3 (P30587)
- Fusarium oxysporum f. sp. lycopersici (strain 4287 / CBS 123668 / FGSC 9935 / NRRL 34936) (Fusarium vascular wilt of tomato): chsV (A0A0J9UMG2; physiological direction left-to-right; curator inference; PMID:12492869); chs1 (A0A0J9UR41; physiological direction left-to-right; curator inference; PMID:15470098); chsVb (A0A0J9UR47; physiological direction left-to-right; curator inference; PMID:17993572); chs2 (A0A0J9VGQ5; physiological direction left-to-right; curator inference; PMID:15470098); chs3 (A0A0J9VPT0; physiological direction left-to-right; curator inference; PMID:15470098)
- Gibberella zeae (strain ATCC MYA-4620 / CBS 123657 / FGSC 9075 / NRRL 31084 / PH-1) (Wheat head blight fungus) (Fusarium graminearum): CHS4 (A0A0E0RQ52; physiological direction left-to-right; curator inference; PMID:27725723); CHS2 (A0A0E0RU58; physiological direction left-to-right; curator inference; PMID:27725723); CHS8 (A0A0E0S977; physiological direction left-to-right; curator inference; PMID:27109372); CHS7 (A0A1C3YIF8; physiological direction left-to-right; curator inference; PMID:27725723); CHS3A (A0A1C3YMT2; physiological direction left-to-right; curator inference; PMID:27725723); CHS6 (I1RE72; physiological direction left-to-right; curator inference; PMID:27725723); CHS5 (I1RE84; physiological direction left-to-right; curator inference; PMID:27725723); CHS3B (I1S097; physiological direction left-to-right; curator inference; PMID:27725723); CHS1 (I1S0T9; physiological direction left-to-right; curator inference; PMID:27725723)
- Meloidogyne artiellia (British root-knot nematode worm): (Q8T5G8; curator inference; PMID:15777697)
- Metarhizium acridum (strain CQMa 102): ChsIII (E9E1W3; physiological direction left-to-right; curator inference; PMID:31461507); ChsIV (E9ECB5; physiological direction left-to-right; curator inference; PMID:31461507); ChsI (E9EDR6; physiological direction left-to-right; curator inference; PMID:31461507); ChsII (E9EE69; physiological direction left-to-right; curator inference; PMID:31461507); ChsVI (E9EFH8; physiological direction left-to-right; curator inference; PMID:31461507); ChsVII (E9EFJ0; physiological direction left-to-right; curator inference; PMID:31461507); ChsV (E9EFJ1; physiological direction left-to-right; curator inference; PMID:31461507)
- Mucor circinelloides f. lusitanicus (Mucor racemosus var. lusitanicus): CHS1 (Q12632)
- Neurospora crassa (strain ATCC 24698 / 74-OR23-1A / CBS 708.71 / DSM 1257 / FGSC 987): chs-1 (P29070); chs-3 (P30588); chs-2 (P30589); chs-4 (Q01285)
- Paracoccidioides brasiliensis: CHS2 (Q92444)
- Phycomyces blakesleeanus (strain ATCC 8743b / DSM 1359 / FGSC 10004 / NBRC 33097 / NRRL 1555): chs1 (P87073)
- Pyricularia grisea (Crabgrass-specific blast fungus) (Magnaporthe grisea): csm1 (O93809; physiological direction left-to-right; curator inference; PMID:9919661)
- Pyricularia oryzae (strain 70-15 / ATCC MYA-4617 / FGSC 8958) (Rice blast fungus) (Magnaporthe oryzae): CHS1 (G4MVT6; physiological direction left-to-right; curator inference; PMID:22346755); CHS5 (G4N0X3; physiological direction left-to-right; curator inference; PMID:22346755); CHS6 (G4N0X4; physiological direction left-to-right; curator inference; PMID:22346755); CHS3 (G4N1B2; physiological direction left-to-right; curator inference; PMID:22346755); CHS7 (G4N553; physiological direction left-to-right; curator inference; PMID:17378924); CHS2 (G4NIR3; physiological direction left-to-right; curator inference; PMID:22346755); CHS4 (O13353; physiological direction left-to-right; curator inference; PMID:22346755)
- Rhinocladiella atrovirens: CHS1 (P30592); CHS2 (P30593)
- Rhizopus oligosporus (Rhizopus microsporus var. oligosporus): CHS1 (P30594); CHS2 (P30595)
- Saprolegnia monoica: CHS (P48017)
- Schizophyllum commune (Split gill fungus): CHS1 (P30596)
- Schizosaccharomyces pombe (strain 972 / ATCC 24843) (Fission yeast): chs1 (P30597)
- Tuber uncinatum (Burgundy truffle): CHS1 (P55003)
- Verticillium dahliae (strain VdLs.17 / ATCC MYA-4575 / FGSC 10137) (Verticillium wilt): CHS7 (G2WS43; physiological direction left-to-right; curator inference; PMID:35887437); CHS5 (G2WS86; physiological direction left-to-right; curator inference; PMID:35887437); CHS6 (G2WS87; physiological direction left-to-right; curator inference; PMID:35887437); CHS3 (G2WY98; physiological direction left-to-right; curator inference; PMID:35887437); CHS4 (G2WYP9; physiological direction left-to-right; curator inference; PMID:35887437); CHS8 (G2X5A0; physiological direction left-to-right; curator inference; PMID:35887437); CHS1 (G2XEK6; physiological direction left-to-right; curator inference; PMID:35887437); CHS2 (G2XJ47; physiological direction left-to-right; curator inference; PMID:35887437)
- Xylohypha bantiana: CHS1 (P30603); CHS2 (P30604)
- Zymoseptoria tritici (strain CBS 115943 / IPO323) (Speckled leaf blotch fungus) (Septoria tritici): CHS5 (F9X2Z5; physiological direction left-to-right; curator inference; PMID:31672687)

Literature: PMID:2945823, PMID:6459925

Enzyme classification: EC 2.4.1.16, chitin synthase
Gene Ontology function: GO:0004100 chitin synthase activity
Cross-references: MetaCyc CHITIN-SYNTHASE-RXN; KEGG R02335
Rhea entry RHEA:16637.
